One subsystem of iEcHS_1320, a genome-scale metabolic model of Escherichia coli HS: 228 reactions and 180 genes (part 1 of 2).

1. Acyl-carrier protein synthase, EC 2.7.8.7
   Apoprotein + CoA → Acyl carrier protein + H+ + Adenosine 3',5'-bisphosphate  (cytosol)
   Genes: acpT [EcHS_A3674] or acpS [EcHS_A2718]

2. 4-amino-4-deoxychorismate synthase, EC 2.6.1.85
   Chorismate + L-Glutamine → 4-amino-4-deoxychorismate + L-Glutamate  (cytosol)
   Genes: pabA [EcHS_A3557] and pabB [EcHS_A1902]

3. 4-aminobenzoate synthase, EC 4.1.3.38
   4-amino-4-deoxychorismate → 4-Aminobenzoate + H+ + Pyruvate  (cytosol)
   Genes: pabC [EcHS_A1218]

4. Dihydropteroate synthase, EC 2.5.1.15
   4-Aminobenzoate + 6-hydroxymethyl-dihydropterin pyrophosphate → Dihydropteroate + Diphosphate  (cytosol)
   Genes: folP [EcHS_A3369]

5. Dihydrofolate synthase, EC 6.3.2.12, 6.3.2.17
   ATP + Dihydropteroate + L-Glutamate → ADP + 7,8-Dihydrofolate + H+ + Phosphate  (cytosol)
   Genes: folC [EcHS_A2466]

6. Dihydrofolate reductase, EC 1.5.1.3
   7,8-Dihydrofolate + H+ + NADPH ⇌ NADP+ + 5,6,7,8-Tetrahydrofolate  (cytosol)
   Genes: EcHS_A1681 or folA [EcHS_A0054]

7. 1-deoxy-D-xylulose 5-phosphate synthase, EC 2.2.1.7
   Glyceraldehyde 3-phosphate + H+ + Pyruvate → CO2 + 1-deoxy-D-xylulose 5-phosphate  (cytosol)
   Genes: dxs [EcHS_A0491]

8. 1-deoxy-D-xylulose reductoisomerase, EC 1.1.1.267
   1-deoxy-D-xylulose 5-phosphate + H+ + NADPH → 2-C-methyl-D-erythritol 4-phosphate + NADP+  (cytosol)
   Genes: dxr [EcHS_A0175]

9. 2-C-methyl-D-erythritol 4-phosphate cytidylyltransferase, EC 2.7.7.60
   2-C-methyl-D-erythritol 4-phosphate + CTP + H+ → 4-(cytidine 5'-diphospho)-2-C-methyl-D-erythritol + Diphosphate  (cytosol)
   Genes: ispD [EcHS_A2885]

10. 4-(cytidine 5'-diphospho)-2-C-methyl-D-erythritol kinase, EC 2.7.1.148
   4-(cytidine 5'-diphospho)-2-C-methyl-D-erythritol + ATP → 2-phospho-4-(cytidine 5'-diphospho)-2-C-methyl-D-erythritol + ADP + H+  (cytosol)
   Genes: ispE [EcHS_A1313]

11. 2-C-methyl-D-erythritol 2,4-cyclodiphosphate synthase, EC 4.6.1.12
   2-phospho-4-(cytidine 5'-diphospho)-2-C-methyl-D-erythritol → 2-C-methyl-D-erythritol 2,4-cyclodiphosphate + CMP  (cytosol)
   Genes: ispF [EcHS_A2884]

12. 2C-methyl-D-erythritol 2,4 cyclodiphosphate dehydratase
   2-C-methyl-D-erythritol 2,4-cyclodiphosphate + 2 Flavodoxin reduced + H+ → 2 Flavodoxin semi oxidized + 1-hydroxy-2-methyl-2-(E)-butenyl 4-diphosphate + H2O  (cytosol)
   Genes: (fldB [EcHS_A3054] and ispG [EcHS_A2666]) or (fldA [EcHS_A0731] and ispG [EcHS_A2666])

13. 1-hydroxy-2-methyl-2-(E)-butenyl 4-diphosphate reductase (dmpp), EC 1.17.1.2
   1-hydroxy-2-methyl-2-(E)-butenyl 4-diphosphate + H+ + NADH → Dimethylallyl diphosphate + H2O + NAD+  (cytosol)
   Genes: ispH [EcHS_A0031]

14. Dimethylallyltranstransferase, EC 2.5.1.1
   Dimethylallyl diphosphate + Isopentenyl diphosphate → Geranyl diphosphate + Diphosphate  (cytosol)
   Genes: ispA [EcHS_A0492]

15. Geranyltranstransferase, EC 2.5.1.10
   Geranyl diphosphate + Isopentenyl diphosphate → Farnesyl diphosphate + Diphosphate  (cytosol)
   Genes: ispA [EcHS_A0492]

16. Heme O synthase, EC 2.5.1.-
   Farnesyl diphosphate + H2O + Protoheme → Heme O + Diphosphate  (cytosol)
   Genes: cyoE [EcHS_A0503]

17. Octaprenyl pyrophosphate synthase, EC 2.5.1.90
   Farnesyl diphosphate + 5 Isopentenyl diphosphate → All-trans-Octaprenyl diphosphate + 5 Diphosphate  (cytosol)
   Genes: ispB [EcHS_A3380]

18. 1,4-dihydroxy-2-naphthoate octaprenyltransferase, EC 2.5.1.74
   1,4-Dihydroxy-2-naphthoate + H+ + All-trans-Octaprenyl diphosphate → 2-Demethylmenaquinol 8 + CO2 + Diphosphate  (cytosol)
   Genes: menA [EcHS_A4162]

19. S-adenosylmethione:2-demthylmenaquinole methyltransferase (menaquinone 8), EC 2.1.1.163
   2-Demethylmenaquinol 8 + S-Adenosyl-L-methionine → S-Adenosyl-L-homocysteine + H+ + Menaquinol 8  (cytosol)
   Genes: ubiE [EcHS_A4057]

20. Hydroxybenzoate octaprenyltransferase, EC 2.5.1.39
   4-Hydroxybenzoate + All-trans-Octaprenyl diphosphate → 3-Octaprenyl-4-hydroxybenzoate + Diphosphate  (cytosol)
   Genes: ubiA [EcHS_A4280]

21. Octaprenyl-hydroxybenzoate decarboxylase, EC 4.1.1.98
   3-Octaprenyl-4-hydroxybenzoate + H+ → 2-Octaprenylphenol + CO2  (cytosol)
   Genes: ubiD [EcHS_A4065] and ubiX [EcHS_A2462]

22. 2-Octaprenylphenol hydroxylase
   2-Octaprenylphenol + 0.5 O2 → 2-Octaprenyl-6-hydroxyphenol  (cytosol)
   Genes: ubiB [EcHS_A4059]

23. 2-octaprenyl-6-hydroxyphenol methylase, EC 2.1.1.222
   2-Octaprenyl-6-hydroxyphenol + S-Adenosyl-L-methionine → 2-Octaprenyl-6-methoxyphenol + S-Adenosyl-L-homocysteine + H+  (cytosol)
   Genes: ubiG [EcHS_A2372]

24. 2-octaprenyl-6-methoxyphenol hydroxylase
   2-Octaprenyl-6-methoxyphenol + 0.5 O2 → 2-Octaprenyl-6-methoxy-1,4-benzoquinol  (cytosol)
   Genes: ubiH [EcHS_A3066]

25. 2-Octaprenyl-6-methoxy-benzoquinol methylase, EC 2.1.1.201
   2-Octaprenyl-6-methoxy-1,4-benzoquinol + S-Adenosyl-L-methionine → 2-Octaprenyl-3-methyl-6-methoxy- 1,4-benzoquinol + S-Adenosyl-L-homocysteine + H+  (cytosol)
   Genes: ubiE [EcHS_A4057]

26. 2-Octaprenyl-3-methyl-6-methoxy-1,4-benzoquinol hydroxylase
   2-Octaprenyl-3-methyl-6-methoxy- 1,4-benzoquinol + 0.5 O2 → 2-Octaprenyl-3-methyl-5-hydroxy-6-methoxy-1,4-benzoquinol  (cytosol)
   Genes: ubiF [EcHS_A0709]

27. 3-Dimethylubiquinonol 3-methyltransferase, EC 2.1.1.64
   2-Octaprenyl-3-methyl-5-hydroxy-6-methoxy-1,4-benzoquinol + S-Adenosyl-L-methionine → S-Adenosyl-L-homocysteine + H+ + Ubiquinol-8  (cytosol)
   Genes: ubiG [EcHS_A2372]

28. 2-Octaprenyl-3-methyl-6-methoxy-1,4-benzoquinol hydroxylase (anaerobic)
   2-Octaprenyl-3-methyl-6-methoxy- 1,4-benzoquinol + 2 ATP + 3 H2O + NAD+ → 2-Octaprenyl-3-methyl-5-hydroxy-6-methoxy-1,4-benzoquinol + 2 ADP + 3 H+ + NADH + 2 Phosphate  (cytosol)

29. 2-octaprenyl-6-methoxyphenol hydroxylase (anaerobic)
   2-Octaprenyl-6-methoxyphenol + 2 ATP + 3 H2O + NAD+ → 2-Octaprenyl-6-methoxy-1,4-benzoquinol + 2 ADP + 3 H+ + NADH + 2 Phosphate  (cytosol)

30. 2-Octaprenylphenol hydroxylase (anaerobic)
   2-Octaprenylphenol + 2 ATP + 3 H2O + NAD+ → 2-Octaprenyl-6-hydroxyphenol + 2 ADP + 3 H+ + NADH + 2 Phosphate  (cytosol)

31. Undecaprenyl diphosphate synthase, EC 2.5.1.31
   Farnesyl diphosphate + 8 Isopentenyl diphosphate → 8 Diphosphate + Undecaprenyl diphosphate  (cytosol)
   Genes: uppS [EcHS_A0176]

32. Isopentenyl-diphosphate D-isomerase, EC 5.3.3.2
   Isopentenyl diphosphate ⇌ Dimethylallyl diphosphate  (cytosol)
   Genes: idi [EcHS_A3048]

33. 1-hydroxy-2-methyl-2-(E)-butenyl 4-diphosphate reductase (ipdp), EC 1.17.1.2
   1-hydroxy-2-methyl-2-(E)-butenyl 4-diphosphate + H+ + NADH → H2O + Isopentenyl diphosphate + NAD+  (cytosol)
   Genes: ispH [EcHS_A0031]

34. 2C-methyl-D-erythritol 2,4 cyclodiphosphate dehydratase
   2-C-methyl-D-erythritol 2,4-cyclodiphosphate + NADH → 1-hydroxy-2-methyl-2-(E)-butenyl 4-diphosphate + H2O + NAD+  (cytosol)
   Genes: ispG [EcHS_A2666]

35. Pyridoxine 5'-phosphate synthase
   1-deoxy-D-xylulose 5-phosphate + NAD+ + O-Phospho-4-hydroxy-L-threonine → CO2 + 2 H2O + H+ + NADH + Pyridoxine 5'-phosphate + Phosphate  (cytosol)
   Genes: pdxA [EcHS_A0058] and pdxJ [EcHS_A2719]

36. Pyridoxine 5'-phosphate oxidase (anaerboic
   NAD+ + Pyridoxine 5'-phosphate → H+ + NADH + Pyridoxal 5'-phosphate  (cytosol)

37. D-alanine transaminase
   D-Alanine + Pyridoxal 5'-phosphate → Pyridoxamine 5'-phosphate + Pyruvate  (cytosol)
   Genes: glyA [EcHS_A2704] or ltaE [EcHS_A0974]

38. Hypothetical enyme, EC 3.1.3.74
   H2O + Pyridoxamine 5'-phosphate → Phosphate + Pyridoxamine  (cytosol)

39. Pyridoxamine kinase, EC 2.7.1.35
   ATP + Pyridoxamine → ADP + H+ + Pyridoxamine 5'-phosphate  (cytosol)
   Genes: pdxK [EcHS_A2553]

40. Pyridoxamine 5'-phosphate oxidase, EC 1.4.3.5
   H2O + O2 + Pyridoxamine 5'-phosphate → Hydrogen peroxide + Ammonium + Pyridoxal 5'-phosphate  (cytosol)
   Genes: pdxH [EcHS_A1714]

41. Alanine transaminase
   L-Alanine + Pyridoxal 5'-phosphate → Pyridoxamine 5'-phosphate + Pyruvate  (cytosol)
   Genes: ltaE [EcHS_A0974] or glyA [EcHS_A2704]

42. Pyridoxal 5-phosphate phosphatase, EC 3.1.3.74
   H2O + Pyridoxal 5'-phosphate → Phosphate + Pyridoxal  (cytosol)
   Genes: cof [EcHS_A0523] or EcHS_A4050 or ybhA [EcHS_A0820]

43. Pyridoxal kinase, EC 2.7.1.35
   ATP + Pyridoxal → ADP + H+ + Pyridoxal 5'-phosphate  (cytosol)
   Genes: pdxY [EcHS_A1712] or pdxK [EcHS_A2553]

44. Pyridoxine 5'-phosphate oxidase, EC 1.4.3.5
   O2 + Pyridoxine 5'-phosphate → Hydrogen peroxide + Pyridoxal 5'-phosphate  (cytosol)
   Genes: pdxH [EcHS_A1714]

45. Pyridoxine 5-phosphate phosphatase, EC 3.1.3.74
   H2O + Pyridoxine 5'-phosphate → Phosphate + Pyridoxine  (cytosol)
   Genes: ybhA [EcHS_A0820]

46. Pyridoxine kinase, EC 2.7.1.35
   ATP + Pyridoxine → ADP + H+ + Pyridoxine 5'-phosphate  (cytosol)
   Genes: pdxK [EcHS_A2553]

47. Thiazole phosphate synthesis
   ATP + Dehydroglycine + 1-deoxy-D-xylulose 5-phosphate + H+ + IscS with bound sulfur + NADPH → 4-Methyl-5-(2-phosphoethyl)-thiazole + AMP + CO2 + 2 H2O + IscS sulfur acceptor protein + NADP+ + Diphosphate  (cytosol)
   Genes: iscS [EcHS_A2681] and thiF [EcHS_A4226] and thiH [EcHS_A4223] and thiI [EcHS_A0495] and thiS [EcHS_A4225]

48. Thiamine-phosphate diphosphorylase, EC 2.5.1.3
   2-Methyl-4-amino-5-hydroxymethylpyrimidine diphosphate + 4-Methyl-5-(2-phosphoethyl)-thiazole + H+ → Diphosphate + Thiamin monophosphate  (cytosol)
   Genes: thiE [EcHS_A4227]

49. Thiamine-phosphate kinase, EC 2.7.4.16
   ATP + Thiamin monophosphate → ADP + Thiamine diphosphate  (cytosol)
   Genes: thiL [EcHS_A0488]

50. Thiamin pyrophosphatase, EC 3.6.1.-, 3.6.1.15
   H2O + Thiamine diphosphate → H+ + Phosphate + Thiamin monophosphate  (cytosol)
   Genes: EcHS_A1254

51. ThDP adenylyl transferase, EC 2.7.7
   ADP + H+ + Thiamine diphosphate → Adenosine thiamine triphosphate + Phosphate  (cytosol)

52. ISC Cysteine desulfuration
   L-Cysteine + IscS sulfur acceptor protein → L-Alanine + IscS with bound sulfur  (cytosol)
   Genes: iscS [EcHS_A2681]

53. 8-amino-7-oxononanoate synthase, EC 2.3.1.47
   L-Alanine + Pimeloyl-[acyl-carrier protein] → 8-Amino-7-oxononanoate + Acyl carrier protein + CO2  (cytosol)
   Genes: bioF [EcHS_A0830]

54. Adenosylmethionine-8-amino-7-oxononanoate transaminase, EC 2.6.1.62
   8-Amino-7-oxononanoate + S-Adenosyl-L-methionine ⇌ S-Adenosyl-4-methylthio-2-oxobutanoate + 7,8-Diaminononanoate  (cytosol)
   Genes: bioA [EcHS_A0829]

55. Dethiobiotin synthase, EC 6.3.3.3
   ATP + CO2 + 7,8-Diaminononanoate → ADP + Dethiobiotin + 3 H+ + Phosphate  (cytosol)
   Genes: bioD1 [EcHS_A0832]

56. Biotin synthase
   [2Fe-2S] iron-sulfur cluster + S-Adenosyl-L-methionine + Dethiobiotin → [2Fe-1S] desulfurated iron-sulfur cluster + Biotin + 5'-Deoxyadenosine + H+ + L-Methionine  (cytosol)
   Genes: bioB [EcHS_A0828]

57. ISC [2Fe-2S] regeneration
   [2Fe-1S] desulfurated iron-sulfur cluster + IscS with bound sulfur + IscU scaffold protein → 4 H+ + IscS sulfur acceptor protein + IscU with bound [2Fe-2S] cluster  (cytosol)
   Genes: iscS [EcHS_A2681] and iscU [EcHS_A2680]

58. ISC [2Fe-2S] Synthesis II
   FADH2 + 2 Fe2+ + 2 IscS with bound sulfur + IscU with bound [2Fe-2S] cluster → FAD + 6 H+ + 2 IscS sulfur acceptor protein + IscU with two bound [2Fe-2S] clusters  (cytosol)
   Genes: cyaY [EcHS_A4028] and iscS [EcHS_A2681] and iscU [EcHS_A2680]

59. ISC [4Fe-4S] Reduction
   FADH2 + 2 H+ + IscU with two bound [2Fe-2S] clusters → FAD + IscU with bound [4Fe-4S] cluster  (cytosol)
   Genes: iscU [EcHS_A2680]

60. ISC [4Fe-4S] Transfer
   4 H+ + IscU with bound [4Fe-4S] cluster → [4Fe-4S] iron-sulfur cluster + IscU scaffold protein  (cytosol)
   Genes: iscA [EcHS_A2679] and iscU [EcHS_A2680]

61. Iron-sulfur cluster damage (peroxide, spontaneous)
   2 [4Fe-4S] iron-sulfur cluster + Hydrogen peroxide + 2 H+ → 2 [3Fe-4S] damaged iron-sulfur cluster + 2 Iron (Fe3+) + 2 H2O  (cytosol)
   Genes: none (spontaneous)

62. Iron-sulfur cluster repair
   [3Fe-4S] damaged iron-sulfur cluster + Fe2+ → [4Fe-4S] iron-sulfur cluster  (cytosol)
   Genes: EcHS_A4463

63. Iron-sulfur cluster damage (nitrous oxide, spontaneous)
   2 [4Fe-4S] iron-sulfur cluster + 2 H+ + 2 Nitric oxide → 2 [3Fe-4S] damaged iron-sulfur cluster + 2 Iron (Fe3+) + H2O + Nitrous oxide  (cytosol)
   Genes: none (spontaneous)

64. Fe(III) reduction
   FADH2 + 2 Iron (Fe3+) → FAD + 2 Fe2+ + 2 H+  (cytosol)
   Genes: fre [EcHS_A4066]

65. Ferrochelatase, EC 4.99.1.1
   Fe2+ + Protoporphyrin → 2 H+ + Protoheme  (cytosol)
   Genes: hemH [EcHS_A0552]

66. ISC [2Fe-2S] Synthesis
   FADH2 + 2 Fe2+ + 2 IscS with bound sulfur + IscU scaffold protein → FAD + 6 H+ + 2 IscS sulfur acceptor protein + IscU with bound [2Fe-2S] cluster  (cytosol)
   Genes: cyaY [EcHS_A4028] and iscS [EcHS_A2681] and iscU [EcHS_A2680]

67. ISC [2Fe-2S] Transfer
   4 H+ + IscU with bound [2Fe-2S] cluster → [2Fe-2S] iron-sulfur cluster + IscU scaffold protein  (cytosol)
   Genes: iscA [EcHS_A2679] and iscU [EcHS_A2680]

68. Sirohydrochlorin ferrochelatase, EC 4.99.1.4
   Fe2+ + Sirohydrochlorin → 3 H+ + Siroheme  (cytosol)
   Genes: cysG [EcHS_A3564]

69. SUF [2Fe-2S] Synthesis
   ATP + FADH2 + 2 Fe2+ + H2O + SufBCD scaffold complex + 2 SufSE with bound sulfur → ADP + FAD + 7 H+ + Phosphate + SufBCD with bound [2Fe-2S] cluster + 2 SufSE sulfur acceptor complex  (cytosol)
   Genes: cyaY [EcHS_A4028] and sufB [EcHS_A1764] and sufC [EcHS_A1763] and sufD [EcHS_A1762] and sufE [EcHS_A1760] and sufS [EcHS_A1761]

70. SUF [2Fe-2S] Synthesis II
   ATP + FADH2 + 2 Fe2+ + H2O + SufBCD with bound [2Fe-2S] cluster + 2 SufSE with bound sulfur → ADP + FAD + 7 H+ + Phosphate + SufBCD with two bound [2Fe-2S] clusters + 2 SufSE sulfur acceptor complex  (cytosol)
   Genes: cyaY [EcHS_A4028] and sufB [EcHS_A1764] and sufC [EcHS_A1763] and sufD [EcHS_A1762] and sufE [EcHS_A1760] and sufS [EcHS_A1761]

71. SUF [4Fe-4S] Reduction
   FADH2 + 2 H+ + SufBCD with two bound [2Fe-2S] clusters → FAD + SufBCD with bound [4Fe-4S] cluster  (cytosol)
   Genes: sufB [EcHS_A1764] and sufC [EcHS_A1763] and sufD [EcHS_A1762]

72. SUF [4Fe-4S] Transfer
   4 H+ + SufBCD with bound [4Fe-4S] cluster → [4Fe-4S] iron-sulfur cluster + SufBCD scaffold complex  (cytosol)
   Genes: sufA [EcHS_A1765] and sufB [EcHS_A1764] and sufC [EcHS_A1763] and sufD [EcHS_A1762]

73. Lipoate synthase
   [4Fe-4S] iron-sulfur cluster + 2 S-Adenosyl-L-methionine + H+ + NAD+ + Octanoate (protein bound) → [2Fe-2S] iron-sulfur cluster + 2 5'-Deoxyadenosine + 2 Fe2+ + Lipoate (protein bound) + 2 L-Methionine + NADH  (cytosol)
   Genes: lipA [EcHS_A0679]

74. 5'-deoxyadenosine nuclosidase
   5'-Deoxyadenosine + H2O → 5'-deoxyribose + Adenine  (cytosol)
   Genes: mtnN [EcHS_A0163]

75. SUF [2Fe-2S] regeneration
   [2Fe-1S] desulfurated iron-sulfur cluster + ATP + H2O + SufBCD scaffold complex + SufSE with bound sulfur → ADP + 5 H+ + Phosphate + SufBCD with bound [2Fe-2S] cluster + SufSE sulfur acceptor complex  (cytosol)
   Genes: sufB [EcHS_A1764] and sufC [EcHS_A1763] and sufD [EcHS_A1762] and sufE [EcHS_A1760] and sufS [EcHS_A1761]

76. SUF [2Fe-2S] Transfer
   4 H+ + SufBCD with bound [2Fe-2S] cluster → [2Fe-2S] iron-sulfur cluster + SufBCD scaffold complex  (cytosol)
   Genes: sufA [EcHS_A1765] and sufB [EcHS_A1764] and sufC [EcHS_A1763] and sufD [EcHS_A1762]

77. SUF Cysteine desulfuration
   L-Cysteine + SufSE sulfur acceptor complex → L-Alanine + SufSE with bound sulfur  (cytosol)
   Genes: sufE [EcHS_A1760] and sufS [EcHS_A1761]

78. MoaD sulfuration (nadh, assumed)
   IscS with bound sulfur + MoaD Protein with bound AMP + NADH → AMP + IscS sulfur acceptor protein + MoaD Protein with thiocarboxylate + NAD+  (cytosol)
   Genes: iscS [EcHS_A2681] and moaD [EcHS_A0838]

79. Molybdopterin synthase
   Cyclic pyranopterin monophosphate + Copper + 2 MoaD Protein with thiocarboxylate → 5 H+ + 2 MoaD Protein with carboxylate + Molybdopterin  (cytosol)
   Genes: moaD [EcHS_A0838] and moaE [EcHS_A0839]

80. Molybdopterin synthase sulfurylase
   ATP + H+ + MoaD Protein with carboxylate → MoaD Protein with bound AMP + Diphosphate  (cytosol)
   Genes: moeB [EcHS_A0884]

81. Molybdopterin adenylyltransferase, EC 2.7.7.75
   ATP + H+ + Molybdopterin → Adenylated molybdopterin + Diphosphate  (cytosol)
   Genes: mog [EcHS_A0010]

82. Bis-molybdenum cofactor synthase
   Molybdenum cofactor + Adenylated molybdopterin → AMP + Bis-molybdenum cofactor + Copper  (cytosol)
   Genes: moeA [EcHS_A0885]

83. Bis-molybdopterin guanine dinucleotide synthase (single GDP)
   Bis-molybdenum cofactor + GTP + H+ → Bis-molybdopterin mono-guanine dinucleotide + Diphosphate  (cytosol)
   Genes: mobA [EcHS_A4080] or (mobA [EcHS_A4080] and mobB [EcHS_A4079])

84. Bis-molybdopterin guanine dinucleotide synthase
   Bis-molybdopterin mono-guanine dinucleotide + GTP + H+ → Bis-molybdopterin guanine dinucleotide + Diphosphate  (cytosol)
   Genes: mobA [EcHS_A4080] or (mobA [EcHS_A4080] and mobB [EcHS_A4079])

85. Tungsten bispterin cofactor synthase
   Adenylated molybdopterin + Tungsten binding cofactor → AMP + Tungsten bispterin cofactor + Copper  (cytosol)
   Genes: moeA [EcHS_A0885]

86. Tungsten bispterin guanine dinucleotide synthase (single GDP)
   Tungsten bispterin cofactor + GTP + H+ → Tungsten bispterin cofactor mono-guanine dinucleotide + Diphosphate  (cytosol)
   Genes: mobA [EcHS_A4080] or (mobA [EcHS_A4080] and mobB [EcHS_A4079])

87. Tungsten bispterin guanine dinucleotide synthase
   Tungsten bispterin cofactor mono-guanine dinucleotide + GTP + H+ → Tungsten bispterin cofactor guanine dinucleotide + Diphosphate  (cytosol)
   Genes: mobA [EcHS_A4080] or (mobA [EcHS_A4080] and mobB [EcHS_A4079])

88. Molybdenum cofactor synthase
   2 H+ + Molybdate + Adenylated molybdopterin → AMP + Copper + H2O + Molybdenum cofactor  (cytosol)
   Genes: moeA [EcHS_A0885]

89. Molybdopterin cytidine dinucleotide synthase
   CTP + H+ + Molybdenum cofactor → Molybdopterin cytosine dinucleotide + Diphosphate  (cytosol)
   Genes: EcHS_A3037

90. Molybdopterin guanine dinucleotide synthase
   GTP + H+ + Molybdenum cofactor → Molybdopterin guanine dinucleotide + Diphosphate  (cytosol)
   Genes: mobA [EcHS_A4080] or (mobA [EcHS_A4080] and mobB [EcHS_A4079])

91. Tungsten pterin cofactor synthase
   2 H+ + Adenylated molybdopterin + Tungstate → AMP + Copper + H2O + Tungsten binding cofactor  (cytosol)
   Genes: moeA [EcHS_A0885]

92. Thiazole phosphate synthesis
   ATP + L-Cysteine + 1-deoxy-D-xylulose 5-phosphate + L-Tyrosine → 4-Hydroxy-benzyl alcohol + 4-Methyl-5-(2-phosphoethyl)-thiazole + L-Alanine + AMP + CO2 + H2O + H+ + Diphosphate  (cytosol)
   Genes: iscS [EcHS_A2681] and thiF [EcHS_A4226] and (thiH [EcHS_A4223] and thiG [EcHS_A4224]) and thiI [EcHS_A0495] and thiS [EcHS_A4225]

93. Gamma-glutamylcysteine synthetase, EC 6.3.2.2
   ATP + L-Cysteine + L-Glutamate → ADP + Gamma-L-Glutamyl-L-cysteine + H+ + Phosphate  (cytosol)
   Genes: gshA [EcHS_A2824]

94. Glutathione synthetase, EC 6.3.2.3
   ATP + Gamma-L-Glutamyl-L-cysteine + Glycine → ADP + Reduced glutathione + H+ + Phosphate  (cytosol)
   Genes: gshB [EcHS_A3105]

95. Formaldehyde glutathione ligase (spontaneous), EC 4.4.1.22
   Formaldehyde + Reduced glutathione ⇌ Hydroxymethylglutathione  (cytosol)
   Genes: none (spontaneous)

96. Formaldehyde dehydrogenase, EC 1.1.1.284
   Hydroxymethylglutathione + NAD+ ⇌ S-Formylglutathione + H+ + NADH  (cytosol)
   Genes: adhC [EcHS_A0421]

97. S-Formylglutathione hydralase, EC 3.1.2.12
   S-Formylglutathione + H2O → Formate + Reduced glutathione + H+  (cytosol)
   Genes: fghA1 [EcHS_A2288] or fghA2 [EcHS_A0420]

98. Glutathione oxidoreductase, EC 1.8.1.7
   Oxidized glutathione + H+ + NADPH ⇌ 2 Reduced glutathione + NADP+  (cytosol)
   Genes: gor [EcHS_A3700]

99. Glutamyl-tRNA synthetase, EC 6.1.1.17, 6.1.1.24
   ATP + L-Glutamate + TRNA (Glu) → AMP + L-Glutamyl-tRNA(Glu) + Diphosphate  (cytosol)
   Genes: gltX [EcHS_A2537]

100. Glutamyl-tRNA reductase, EC 1.2.1.70
   L-Glutamyl-tRNA(Glu) + H+ + NADPH → L-Glutamate 1-semialdehyde + NADP+ + TRNA (Glu)  (cytosol)
   Genes: hemA [EcHS_A1315]

101. Glutamate-1-semialdehyde aminotransferase, EC 5.4.3.8
   L-Glutamate 1-semialdehyde ⇌ 5-Amino-4-oxopentanoate  (cytosol)
   Genes: hemL [EcHS_A0158]

102. Porphobilinogen synthase, EC 4.2.1.24
   2 5-Amino-4-oxopentanoate → 2 H2O + H+ + Porphobilinogen  (cytosol)
   Genes: hemB [EcHS_A0433]

103. Hydroxymethylbilane synthase, EC 2.5.1.61, 4.3.1.8
   H2O + 4 Porphobilinogen → Hydroxymethylbilane + 4 Ammonium  (cytosol)
   Genes: hemC [EcHS_A4025]

104. Uroporphyrinogen-III synthase, EC 4.2.1.75
   Hydroxymethylbilane → H2O + Uroporphyrinogen III  (cytosol)
   Genes: hemD [EcHS_A4024]

105. Uroporphyrinogen methyltransferase, EC 2.1.1.107
   2 S-Adenosyl-L-methionine + Uroporphyrinogen III → 2 S-Adenosyl-L-homocysteine + Dihydrosirohydrochlorin + H+  (cytosol)
   Genes: EcHS_A4023 or cysG [EcHS_A3564]

106. Sirohydrochlorin dehydrogenase (NAD), EC 1.3.1.76
   Dihydrosirohydrochlorin + NAD+ → H+ + NADH + Sirohydrochlorin  (cytosol)
   Genes: cysG [EcHS_A3564]

107. Sirohydrochlorin cobaltochelatase, EC 4.99.1.3
   Co2+ + Dihydrosirohydrochlorin → Cobalt-precorrin-2 + 2 H+  (cytosol)
   Genes: cysG [EcHS_A3564]

Subsystem: Cofactor and Prosthetic Group Biosynthesis